NPY5R (neuropeptide Y receptor Y5)
Signalling relations curated in SPIKE. Organism: Homo sapiens.

Member of: Rhodopsin-beta (family)